EC 2.4.1.45: 2-hydroxyacylsphingosine 1-beta-galactosyltransferase (BRENDA)
Reaction: UDP-alpha-D-galactose + a 2-(2-hydroxyacyl)sphingosine = UDP + a 1-(beta-D-galactosyl)-2-(2-hydroxyacyl)sphingosine
Class: Transferases > Glycosyltransferases > Hexosyltransferases
Synonyms: cerebroside synthase, CGalT, CGT, galactosyltransferase, uridine diphosphogalactose-2-hydroxyacylsphingosine, UDPgalactose-2-hydroxyacylsphingosine galactosyltransferase, UDPgalactose:2-2-hydroxyacylsphingosine galactosyltransferase, UDPgalactose:ceramide galactosyltransferase, uridine diphosphogalactose-2-hydroxyacylsphingosine galactosyltransferase